Ortholog: growth differentiation factor 15
KEGG ortholog K05504
Symbol: GDF15

Pathways
  Cytokine-cytokine receptor interaction (map04060)

Functional classification
  KEGG Orthology (KO) > Brite Hierarchies > Protein families: signaling and cellular processes > Cytokines and neuropeptides
  Cytokines and neuropeptides > Cytokines > Transforming growth factors (RSTK binding)

Genes in model organisms
  Homo sapiens (human): GDF15
  Mus musculus (house mouse): Gdf15
  Rattus norvegicus (rat): Gdf15
  Danio rerio (zebrafish): gdf15

References
  Hromas R et al. PLAB, a novel placental bone morphogenetic protein. Biochim Biophys Acta 1354:40-4 (1997) PMID:9375789
  Tsai VW et al. TGF-b superfamily cytokine MIC-1/GDF15 is a physiological appetite and body weight regulator. PLoS One 8:e55174 (2013) doi:10.1371/journal.pone.0055174
